An enzyme

Reaction:
2-nitrobutanedioate = fumarate + nitrite

Reactions in KEGG:
(2S)-2-Nitrobutanedioate <=> Fumarate + Nitrite (R12947)

Substrates:
2-nitrobutanedioate

Products:
fumarate; nitrite

Pathways:
Biosynthesis of various antibiotics (map00998)
Metabolic pathways (map01100)
Biosynthesis of secondary metabolites (map01110)

Name of this enzyme: nitrosuccinate lyase
EC 4.3.99.5
Class: Lyases > Carbon-nitrogen lyases > Other carbon-nitrogen lyases
Systematic name: 2-nitrobutanedioate lyase (fumarate-forming)
Also called: creD (gene name)

Comment:
The enzyme, found in some Actinobacteria, is involved in a pathway that forms nitrite, which is subsequently used to generate a diazo group in some secondary metabolites.

Orthologs:
nitrosuccinate lyase (creD, K25597)

History:
EC 4.3.99.5 created 2021

References:
Sugai Y et al. A nitrous acid biosynthetic pathway for diazo group formation in bacteria. Nat Chem Biol 12:73-5 (2016) PMID:26689788
Hagihara R et al. Novel desferrioxamine derivatives synthesized using the secondary metabolism-specific nitrous acid biosynthetic pathway in Streptomyces davawensis. J Antibiot (Tokyo) 71:911-919 (2018) PMID:30120394
